MNXR95889: Apoferritin Fe3-loading reaction (spontaneous)

Reaction: Apoferritin (MNXM10729) + Fe(3+) (MNXM1370984) = Transferrin[Fe(III)]2 (MNXM20152)
Not balanced or not checked.
Compounds:
- Apoferritin (MNXM10729; chebi:2784)
- Fe(3+) (MNXM1370984; chebi:29034), Fe, charge 3, SMILES [Fe+3]
- Transferrin[Fe(III)]2 (MNXM20152; keggC:C03179)

The same reaction in each source database:
- BiGG APOFETNs (Apoferritin Fe3-loading reaction (spontaneous)): Transferrin[Fe(III)]2 = Apoferritin + Iron (Fe3+)
- ModelSEED rxn35375 (apoferritin Fe3-loading reaction (spontaneous); R_APOFETNs): Fe+3 + Apoferritin = Transferrin[Fe(III)]2
